3-phenylpropanal (cpd35530) in ModelSEED biochemistry

formula C9H10O, charge 0, mass 134.177; SMILES O=CCCc1ccccc1; InChIKey YGCZTXZTJXYWCO-UHFFFAOYSA-N

Synonyms: 3-phenyl-1-propanal; 3-phenylpropan-1-al; 3-phenylpropionaldehyde; 3-phenylpropyl aldehyde; 3-phenylpropylaldehyde; benzenepropanal; benzylacetaldehyde; beta-phenylpropionaldehyde

MetaCyc CPD-19228; ChEBI 39940

Formed in:
- Pyruvate + 3-phenylpropylamine <=> L-Alanine + 3-phenylpropanal (rxn55652)
- ATP + NADPH + H+ + Phenylpropanoate <=> NADP + PPi + AMP + 3-phenylpropanal (rxn56623)